Organism: Salmonella dublin (strain CT_02021853)

Sub-pathway: UDP-4-deoxy-4-formamido-beta-L-arabinose from UDP-alpha-D-glucuronate
Step 1 of 3: Bifunctional polymyxin resistance protein ArnA, gene arnA (SeD_A2643), UniProt B5FNT9, EC 2.1.2.13, 1.1.1.305
  UDP-alpha-D-glucuronate + NAD(+) = UDP-beta-L-threo-pentopyranos-4-ulose + CO2 + NADH [RHEA:24702]
  UDP-4-amino-4-deoxy-beta-L-arabinose + (6R)-10-formyltetrahydrofolate = UDP-4-deoxy-4-formamido-beta-L-arabinose + (6S)-5,6,7,8-tetrahydrofolate + H(+) [RHEA:24706]
  Evidence for the pathway: by sequence model
Step 2 of 3: UDP-4-amino-4-deoxy-L-arabinose--oxoglutarate aminotransferase, gene arnB (SeD_A2641), UniProt B5FNT7, EC 2.6.1.87
  UDP-4-amino-4-deoxy-beta-L-arabinose + 2-oxoglutarate = UDP-beta-L-threo-pentopyranos-4-ulose + L-glutamate [RHEA:24710]
  Cofactors: pyridoxal 5'-phosphate
  Function: Catalyzes the conversion of UDP-4-keto-arabinose (UDP-Ara4O) to UDP-4-amino-4-deoxy-L-arabinose (UDP-L-Ara4N). The modified arabinose is attached to lipid A and is required for resistance to polymyxin and cationic antimicrobial peptides.
  Evidence for the pathway: by sequence model
Step 3 of 3: Bifunctional polymyxin resistance protein ArnA, gene arnA (SeD_A2643), UniProt B5FNT9, EC 2.1.2.13, 1.1.1.305
  UDP-alpha-D-glucuronate + NAD(+) = UDP-beta-L-threo-pentopyranos-4-ulose + CO2 + NADH [RHEA:24702]
  UDP-4-amino-4-deoxy-beta-L-arabinose + (6R)-10-formyltetrahydrofolate = UDP-4-deoxy-4-formamido-beta-L-arabinose + (6S)-5,6,7,8-tetrahydrofolate + H(+) [RHEA:24706]
  Function: Bifunctional enzyme that catalyzes the oxidative decarboxylation of UDP-glucuronic acid (UDP-GlcUA) to UDP-4-keto-arabinose (UDP-Ara4O) and the addition of a formyl group to UDP-4-amino-4-deoxy-L-arabinose (UDP-L-Ara4N) to form UDP-L-4-formamido-arabinose (UDP-L-Ara4FN). The modified arabinose is attached to lipid A and is required for resistance to polymyxin and cationic antimicrobial peptides.
  Evidence for the pathway: by sequence model

Pathway: UDP-4-deoxy-4-formamido-beta-L-arabinose biosynthesis (nucleotide-sugar biosynthesis) in Salmonella dublin (strain CT_02021853).
